Organism: Pseudomonas aeruginosa PAO1
Location: Cytoplasmic
General function: lipid metabolic process, metabolic process

Protein: conserved hypothetical protein (PA1640)